EC 2.1.1.53: putrescine N-methyltransferase

Reaction catalysed:
- putrescine + S-adenosyl-L-methionine = N-methylputrescine + S-adenosyl-L-homocysteine + H(+)
Class: Transferases (EC 2.-.-.-) > Transferring one-carbon groups (EC 2.1.-.-) > Methyltransferases (EC 2.1.1.-)
Rhea reactions: putrescine + S-adenosyl-L-methionine = N-methylputrescine + S-adenosyl-L-homocysteine + H(+) (RHEA:15037)
Pathways recorded on its proteins:
- Alkaloid biosynthesis; nicotine biosynthesis (7)
- Alkaloid biosynthesis; tropane alkaloid biosynthesis (5)

Swiss-Prot proteins (12 in 5 organisms):
- Anisodus acutangulus: PMT1 (B4YSH2), PMT2 (B4YSH3)
- Atropa belladonna (Belladonna) (Deadly nightshade): PMT1 (Q9S7W8), PMT2 (Q9XJ42)
- Datura stramonium (Jimsonweed) (Common thornapple): PMT (Q70EW6)
- Nicotiana attenuata (Coyote tobacco): PMT1 (Q93XQ5), PMT2 (Q93XQ4), PMT3 (A0A314LG79)
- Nicotiana tabacum (Common tobacco): PMT1 (Q42963), PMT2 (Q9SEH7), PMT3 (Q9SEH5), PMT4 (Q9SEH4)
